S-adenosyl-L-methionine:phenazine-1-carboxylate 5-methyltransferase
KEGG reaction R11533

## Equation
S-Adenosyl-L-methionine + Phenazine-1-carboxylate + H+ <=> S-Adenosyl-L-homocysteine + 5-Methylphenazine-1-carboxylate

## Compounds
S-Adenosyl-L-methionine (C00019, C15H22N6O5S)
S-Adenosyl-L-homocysteine (C00021, C14H20N6O5S)
H+ (C00080, H)
5-Methylphenazine-1-carboxylate (C21295, C14H11N2O2)
Phenazine-1-carboxylate (C21442, C13H8N2O2)

## Substrate-product pairs
5-Methylphenazine-1-carboxylate / Phenazine-1-carboxylate (RC03466)

## Pathways
Phenazine biosynthesis (map00405)
Metabolic pathways (map01100)
Biosynthesis of secondary metabolites (map01110)

## Modules
Pyocyanine biosynthesis, chorismate => pyocyanine (M00835)

## Enzymes
phenazine-1-carboxylate N-methyltransferase (EC 2.1.1.327)

## Orthologs
phenazine-1-carboxylate N-methyltransferase (phzM, K21103)

## Cross-references
RHEA: 49115
